Organism: Staphylococcus carnosus subsp. carnosus TM300
Source: RegPrecise 3
Regulator type: RNA regulatory element
Size: 1 genes in 1 operons
Method: comparative genomics reconstruction; positions are relative to the first gene's start codon

Regulated operons:
- ykoY. Element: GCAATGTCAGAGGGG... at -225 (score 76.2). Genes: ykoY (Sca_0624): Membrane protein TerC, possibly involved in tellurium resistance.

Regulon: yybP-ykoY regulon
Regulator family: RF00080
Regulog: yybP-ykoY - Staphylococcaceae
